MNXR163320: Dagpf182204tg

Reaction: Diacylglycerol(plasmodium,C18:2,C20:4) [side 1] = Diacylglycerol(plasmodium,C18:2,C20:4) [side 2]
Mass and charge balanced. Transport between compartments.
Compounds:
- Diacylglycerol(plasmodium,C18:2,C20:4) (MNXM1092782; biggM:dag_pf_18_2_20_4)

The same reaction in each source database:
- BiGG dag_pf_18_2_20_4tg (Dagpf182204tg): Diacylglycerol(plasmodium,C18:2,C20:4) [Golgi] = Diacylglycerol(plasmodium,C18:2,C20:4) [cytosol]
